A KEGG BRITE hierarchy (part 24 of 34)

## 2. Transferase reactions
      R11400 ATP + 3-O-[N-Acetyl-beta-D-galactosaminyl-(1->3)-N-acetyl-beta-D-glucosaminyl-(1->4)-alpha-D-mannosyl]-L-threonyl-[protein]  ADP + 3-O-[N-Acetyl-beta-D-galactosaminyl-(1->3)-N-acetyl-beta-D-glucosaminyl-(1->4)-alpha-D-(6-phospho)mannosyl]-L-threonyl-[protein]
      R12293 O-mannose core M3 + ATP  Phospho-core M3 + ADP
    2.7.1.184
      R10970 ATP + 6-Deoxy-6-sulfo-D-fructose  ADP + 6-Deoxy-6-sulfo-D-fructose 1-phosphate
    2.7.1.185
      R10779 (R)-Mevalonate + ATP  (R)-Mevalonate 3-phosphate + ADP
    2.7.1.186
      R10780 (R)-Mevalonate 3-phosphate + ATP  (R)-Mevalonate 3,5-bisphosphate + ADP
    2.7.1.187
      R11184 ATP + Acarbose  ADP + Acarbose 7IV-phosphate
    2.7.1.188
      R11185 ATP + 2-epi-5-epi-Valiolone  ADP + 2-epi-5-epi-Valiolone 7-phosphate
    2.7.1.189
      R11183 ATP + (S)-4,5-Dihydroxypentane-2,3-dione  ADP + (4S)-4-Hydroxy-5-phosphooxypentane-2,3-dione
    2.7.1.190
      R11229 GTP + Gentamicin C  GDP + Gentamicin C 2''-phosphate
    2.7.1.191
      R02630 Protein N(pi)-phospho-L-histidine + D-Mannose  Protein histidine + D-Mannose 6-phosphate
    2.7.1.192
      R08559 N-Acetylmuramate + Protein N(pi)-phospho-L-histidine  N-Acetylmuramic acid 6-phosphate + Protein histidine
    2.7.1.193
      R05199 Protein N(pi)-phospho-L-histidine + N-Acetyl-D-glucosamine  Protein histidine + N-Acetyl-D-glucosamine 6-phosphate
    2.7.1.194
      R07671 Protein N(pi)-phospho-L-histidine + Ascorbate  Protein histidine + L-Ascorbate 6-phosphate
    2.7.1.195
      R11169 Protein N(pi)-phospho-L-histidine + 2-O-(alpha-D-Mannosyl)-D-glycerate  Protein histidine + 2-O-(6-Phospho-alpha-mannosyl)-D-glycerate
    2.7.1.196
      R11170 Protein N(pi)-phospho-L-histidine + Chitobiose  Protein histidine + N,N'-Diacetylchitobiose 6'-phosphate
    2.7.1.197
      R02704 Protein N(pi)-phospho-L-histidine + Mannitol  Protein histidine + D-Mannitol 1-phosphate
    2.7.1.198
      R05820 Protein N(pi)-phospho-L-histidine + D-Sorbitol  Protein histidine + Sorbitol 6-phosphate
    2.7.1.199
      R02738 Protein N(pi)-phospho-L-histidine + D-Glucose  Protein histidine + alpha-D-Glucose 6-phosphate
    2.7.1.200
      R05570 Galactitol + Protein N(pi)-phospho-L-histidine  Galactitol 1-phosphate + Protein histidine
    2.7.1.201
      R02780 alpha,alpha-Trehalose + Protein N(pi)-phospho-L-histidine  alpha,alpha'-Trehalose 6-phosphate + Protein histidine
      R06229 Trehalose + Protein N(pi)-phospho-L-histidine  Trehalose 6-phosphate + Protein histidine
    2.7.1.202
      R03232 Protein N(pi)-phospho-L-histidine + D-Fructose  Protein histidine + D-Fructose 1-phosphate
    2.7.1.203
      R10407 2-Amino-2-deoxy-D-gluconate + Protein N(pi)-phospho-L-histidine  D-Glucosaminate-6-phosphate + Protein histidine
    2.7.1.204
      R11171 Protein N(pi)-phospho-L-histidine + D-Galactose  Protein histidine + D-Galactose 6-phosphate
    2.7.1.205
      R11172 Protein N(pi)-phospho-L-histidine + Cellobiose  Protein histidine + 6-Phospho-beta-D-glucosyl-(1,4)-D-glucose
    2.7.1.206
      R04076 Protein N(pi)-phospho-L-histidine + L-Sorbose  Protein histidine + Sorbose 1-phosphate
    2.7.1.207
      R04393 Protein N(pi)-phospho-L-histidine + Lactose  Protein histidine + Lactose 6'-phosphate
      R06237 Protein N(pi)-phospho-L-histidine + Lactose  Protein histidine + Lactose 6'-phosphate
    2.7.1.208
      R04111 Protein N(pi)-phospho-L-histidine + Maltose  Protein histidine + Maltose 6'-phosphate
      R06236 Protein N(pi)-phospho-L-histidine + Maltose  Protein histidine + Maltose 6'-phosphate
    2.7.1.209
      R11460 ATP + L-Erythrulose  ADP + Erythrulose 1-phosphate
    2.7.1.210
      R11461 ATP + D-Erythrulose  ADP + D-Erythrulose 4-phosphate
    2.7.1.211
      R00811 Sucrose + Protein N(pi)-phospho-L-histidine  Sucrose 6-phosphate + Protein histidine
    2.7.1.212
      R11535 ADP + alpha-D-Ribose 1-phosphate  AMP + D-Ribose 1,5-bisphosphate
    2.7.1.213
      R00513 ATP + Cytidine  ADP + CMP
      R00964 ATP + Uridine  ADP + UMP
      R01666 ATP + Deoxycytidine  ADP + dCMP
    2.7.1.214
      R11234 Valienone + ATP  Valienone 7-phosphate + ADP
      R11406 ATP + Validone  ADP + Validone 7-phosphate
    2.7.1.215
      R11536 ATP + Erythritol  ADP + D-Erythritol 1-phosphate
    2.7.1.216
      R09849 (2E,6E)-Farnesol + CTP  trans,trans-Farnesyl phosphate + CDP
    2.7.1.217
      R11706 ATP + 3-Dehydro-L-erythronate  ADP + 3-Dehydro-4-phospho-L-erythronate
      R11707 ATP + 3-Dehydro-L-threonate  ADP + 3-Dehydro-4-phospho-D-erythronate
    2.7.1.218
      R08124 Fructoselysine + ATP  Fructoselysine 6-phosphate + ADP
    2.7.1.219
      R11784 ATP + D-Threonate  ADP + 4-Phospho-D-threonate
    2.7.1.220
      R11803 ATP + D-Erythronate  ADP + 4-Phospho-D-erythronate
    2.7.1.221
      R11024 N-Acetylmuramate + ATP  N-Acetylmuramic acid alpha-1-phosphate + ADP
    2.7.1.222
      R11933 ATP + 4-Hydroxytryptamine  ADP + Norbaeocystin
      R08480 ATP + Psilocin  ADP + Psilocybin
    2.7.1.223
      R12245 ATP + 5-Amino-1-(beta-D-ribosyl)imidazole  ADP + Aminoimidazole ribotide
    2.7.1.224
      R12246 ATP + Cytidine 5'-diphosphoramidate  ADP + Cytidine 3'-phospho-5'-diphosphoramidate
    2.7.1.225
      R12344 ATP + L-Serine  ADP + O-Phospho-L-serine
    2.7.1.226
      R12342 ADP + L-Serine  AMP + O-Phospho-L-serine
    2.7.1.229
      R02750 2-Deoxy-D-ribose 5-phosphate + ADP  Deoxyribose + ATP
    2.7.1.230
      R12530 ATP + Amicoumacin A  ADP + Amicoumacin A 2-phosphate
    2.7.1.231
      R12616 ATP + 3-Oxoisoapionate  ADP + 3-Oxoisoapionate 4-phosphate
    2.7.1.232
      R12746 ATP + Levoglucosan + H2O  ADP + D-Glucose 6-phosphate
    2.7.1.233
      R12792 ATP + Apulose  ADP + Apulose 4-phosphate
    2.7.1.234
      R12940 ATP + D-Tagatopyranose 1-phosphate  ADP + D-Tagatose 1,6-bisphosphate
    2.7.1.235
      R12951 ATP + G13205  ADP + G13206
    2.7.1.236
      R12980 ATP + NAD+  ADP + 3'-NADP+
    2.7.1.237
      R12608 GTP + Dephospho-CoA  GDP + CoA
    2.7.1.238
      R05625 Phenol + ATP + H2O  Phenolic phosphate + AMP + Orthophosphate
    2.7.1.239
      R13089 alpha-D-Ribose 1-phosphate + ATP  D-Ribose 1,5-bisphosphate + ADP
    2.7.1.-
      R02631 Protein N(pi)-phospho-L-histidine + D-Glucosamine  Protein histidine + D-Glucosamine 6-phosphate
      R04394 Protein N(pi)-phospho-L-histidine + Salicin  Protein histidine + Salicin 6-phosphate
      R05132 Protein N(pi)-phospho-L-histidine + Arbutin  Protein histidine + Arbutin 6-phosphate
      R08217 7-Mercaptoheptanoylthreonine + ATP  Coenzyme B + ADP
      R08366 N-Acetyl-D-galactosamine + Protein N(pi)-phospho-L-histidine  N-Acetyl-D-galactosamine 6-phosphate + Protein histidine
      R08367 D-Galactosamine + Protein N(pi)-phospho-L-histidine  D-Galactosamine 6-phosphate + Protein histidine
      R08844 ATP + 1D-1-Guanidino-3-amino-1,3-dideoxy-scyllo-inositol  ADP + N1-Amidinostreptamine 6-phosphate
      R08968 N-Acetyl-D-glucosamine + ATP  N-Acetyl-alpha-D-glucosamine 1-phosphate + ADP
      R12824 ATP + D-Arabinose  ADP + alpha-D-Arabinopyranose 1-phosphate
      R12897 Prenol + ATP  Dimethylallyl phosphate + ADP
      R13489 ATP + N-Acetylmuramate  ADP + N-Acetylmuramic acid 6-phosphate
  2.7.2 Phosphotransferases with a carboxy group as acceptor
    2.7.2.1
      R00315 ATP + Acetate  ADP + Acetyl phosphate
      R01353 ATP + Propanoate  ADP + Propanoyl phosphate
    2.7.2.2
      R00150 ATP + Ammonia + HCO3-  ADP + Carbamoyl phosphate + H2O
      R01395 ATP + Carbamate  ADP + Carbamoyl phosphate
      R12185 Ammonia + HCO3-  Carbamate + H2O
    2.7.2.3
      R01512 ATP + 3-Phospho-D-glycerate  ADP + 3-Phospho-D-glyceroyl phosphate
    2.7.2.4
      R00480 ATP + L-Aspartate  ADP + 4-Phospho-L-aspartate
    2.7.2.6
      R00518 ATP + Formate  ADP + Formyl phosphate
    2.7.2.7
      R01688 ATP + Butanoic acid  ADP + Butanoylphosphate
    2.7.2.8
      R02649 ATP + N-Acetyl-L-glutamate  ADP + N-Acetyl-L-glutamate 5-phosphate
    2.7.2.10
      R01517 GTP + 3-Phospho-D-glycerate  GDP + 3-Phospho-D-glyceroyl phosphate
    2.7.2.11
      R00239 ATP + L-Glutamate  ADP + L-Glutamyl 5-phosphate
    2.7.2.12
      R00320 Diphosphate + Acetate  Orthophosphate + Acetyl phosphate
    2.7.2.14
      R04002 ATP + 2-Methylpropanoate  ADP + 2-Methylpropanoyl phosphate
    2.7.2.15
      R00315 ATP + Acetate  ADP + Acetyl phosphate
      R01353 ATP + Propanoate  ADP + Propanoyl phosphate
    2.7.2.16
      R02664 2-Phospho-D-glycerate + ATP  2,3-Bisphospho-D-glycerate + ADP
    2.7.2.17
      R09776 LysW-gamma-L-alpha-aminoadipate + ATP  LysW-gamma-L-alpha-aminoadipyl 6-phosphate + ADP
    2.7.2.18
      R12793 ATP + Fatty acid  ADP + Acyl phosphate
    2.7.2.19
      R10930 LysW-L-glutamate + ATP  LysW-L-glutamyl 5-phosphate + ADP
  2.7.3 Phosphotransferases with a nitrogenous group as acceptor
    2.7.3.1
      R02575 ATP + Guanidinoacetate  ADP + Phosphoguanidinoacetate
    2.7.3.2
      R01881 ATP + Creatine  ADP + Phosphocreatine
    2.7.3.3
      R00554 ATP + L-Arginine  ADP + L-Arginine phosphate
    2.7.3.4
      R03785 ATP + Taurocyamine  ADP + N-Phosphotaurocyamine
    2.7.3.5
      R06976 ATP + Lombricine  ADP + N-Phospholombricine
      R03691 ATP + D-Lombricine  ADP + N-Phospho-D-lombricine
    2.7.3.6
      R03939 ATP + Hypotaurocyamine  ADP + N-Phosphohypotaurocyamine
    2.7.3.7
      R04388 ATP + Guanidinoethyl methyl phosphate  ADP + N'-Phosphoguanidinoethyl methyl phosphate
    2.7.3.8
      R00141 ATP + Ammonia  ADP + Phosphoramidate
    2.7.3.9
      R02628 Phosphoenolpyruvate + Protein histidine  Pyruvate + Protein N(pi)-phospho-L-histidine
    2.7.3.10
      R01417 ATP + Agmatine  ADP + Phosphoagmatine
    2.7.3.13
      R11941 ATP + L-Glutamine + H2O  AMP + Orthophosphate + N5-Phospho-L-glutamine
  2.7.4 Phosphotransferases with a phosphate group as acceptor
    2.7.4.1
      R02184 ATP + Polyphosphate  ADP + Polyphosphate
    2.7.4.2
      R03245 ATP + (R)-5-Phosphomevalonate  ADP + (R)-5-Diphosphomevalonate
    2.7.4.3
      R00127 ATP + AMP  2 ADP
      R01547 ATP + dAMP  ADP + dADP
      R11319 Thiamin diphosphate + ADP  Thiamin triphosphate + AMP
    2.7.4.4
      R00334 ATP + Nucleoside phosphate  ADP + NDP
      R00158 ATP + UMP  ADP + UDP
      R02098 ATP + dUMP  ADP + dUDP
    2.7.4.6
      R00331 ATP + NDP  ADP + Nucleoside triphosphate
      R00124 ATP + ADP  ADP + ATP
      R00139 2'-Deoxy-5-hydroxymethylcytidine-5'-diphosphate + ATP  2'-Deoxy-5-hydroxymethylcytidine-5'-triphosphate + ADP
      R00156 ATP + UDP  ADP + UTP
      R00330 ATP + GDP  ADP + GTP
      R00570 ATP + CDP  ADP + CTP
      R00722 ATP + IDP  ADP + ITP
      R01137 ATP + dADP  ADP + dATP
      R01857 ATP + dGDP  ADP + dGTP
      R02093 ATP + dTDP  ADP + dTTP
      R02326 ATP + dCDP  ADP + dCTP
      R02331 ATP + dUDP  ADP + dUTP
      R03530 ATP + dIDP  ADP + dITP
      R11894 ATP + 5-Fluorouridine diphosphate  ADP + 5-Fluorouridine triphosphate
      R11895 ATP + 5-Fluorodeoxyuridine diphosphate  ADP + 5-Fluorodeoxyuridine triphosphate
      R12853 dZDP + ATP  dZTP + ADP
    2.7.4.7
      R04509 ATP + 4-Amino-2-methyl-5-(phosphooxymethyl)pyrimidine  ADP + 4-Amino-5-hydroxymethyl-2-methylpyrimidine diphosphate
    2.7.4.8
      R00332 ATP + GMP  ADP + GDP
      R02090 ATP + dGMP  ADP + dGDP
      R12852 dZMP + ATP  dZDP + ADP
    2.7.4.9
      R02094 ATP + dTMP  ADP + dTDP
      R02098 ATP + dUMP  ADP + dUDP
    2.7.4.10
      R00333 Nucleoside triphosphate + AMP  NDP + ADP
      R00157 UTP + AMP  UDP + ADP
    2.7.4.11
      R01547 ATP + dAMP  ADP + dADP
    2.7.4.12
      R02090 ATP + dGMP  ADP + dGDP
      R02094 ATP + dTMP  ADP + dTDP
      R00140 2'-Deoxy-5-hydroxymethylcytidine-5'-diphosphate + ADP  5-Hydroxymethyldeoxycytidylate + ATP
    2.7.4.13
      R04267 ATP + Deoxynucleoside 5'-phosphate  ADP + 2'-Deoxyribonucleoside diphosphate
    2.7.4.14
      R00158 ATP + UMP  ADP + UDP
      R00512 ATP + CMP  ADP + CDP
      R01665 ATP + dCMP  ADP + dCDP
      R11891 ATP + 5-Fluorouridine monophosphate  ADP + 5-Fluorouridine diphosphate
      R11892 ATP + 5-Fluorodeoxyuridine monophosphate  ADP + 5-Fluorodeoxyuridine diphosphate
    2.7.4.15
      R00616 ATP + Thiamin diphosphate  ADP + Thiamin triphosphate
    2.7.4.16
      R00617 ATP + Thiamin monophosphate  ADP + Thiamin diphosphate
    2.7.4.17
      R02188 3-Phospho-D-glyceroyl phosphate + Polyphosphate  3-Phospho-D-glycerate + Polyphosphate
    2.7.4.18
      R02303 ATP + trans,trans-Farnesyl diphosphate  ADP + Farnesyl triphosphate
    2.7.4.19
      R04235 ATP + Deoxy-5-methylcytidylate  ADP + 5-Methyldeoxycytidine diphosphate
    2.7.4.20
      R02186 Dolichyl diphosphate + Polyphosphate  Dolichyl phosphate + Polyphosphate
    2.7.4.21
      R09087 ATP + Phytic acid  ADP + 5-PP-InsP5
      R10548 ATP + 1-Diphosinositol pentakisphosphate  ADP + 1D-myo-Inositol 1,5-bis(diphosphate) 2,3,4,6-tetrakisphosphate
    2.7.4.22
      R00158 ATP + UMP  ADP + UDP
    2.7.4.23
      R06836 D-Ribose 1,5-bisphosphate + ATP  5-Phospho-alpha-D-ribose 1-diphosphate + ADP
    2.7.4.24
      R05799 ATP + Phytic acid  ADP + 1-Diphosinositol pentakisphosphate
      R08964 ATP + 5-PP-InsP5  ADP + 1D-myo-Inositol 1,5-bis(diphosphate) 2,3,4,6-tetrakisphosphate
    2.7.4.25
      R00512 ATP + CMP  ADP + CDP
      R01665 ATP + dCMP  ADP + dCDP
    2.7.4.26
      R10093 ATP + Isopentenyl phosphate  ADP + Isopentenyl diphosphate
    2.7.4.29
      R11186 di-trans,poly-cis-Undecaprenyl diphosphate + KDO2-lipid A  di-trans,poly-cis-Undecaprenyl phosphate + KDO2-lipid A 1-diphosphate
    2.7.4.31
      R11039 [5-(Aminomethyl)furan-3-yl]methyl phosphate + ATP  [5-(Aminomethyl)furan-3-yl]methyl diphosphate + ADP
    2.7.4.32
      R09850 trans,trans-Farnesyl phosphate + CTP  trans,trans-Farnesyl diphosphate + CDP
    2.7.4.33
      R12633 ADP + Polyphosphate  AMP + Polyphosphate
    2.7.4.34
      R12747 GTP + Polyphosphate  GDP + Polyphosphate
    2.7.4.-
      R08241 6-Thioinosine-5'-monophosphate + ATP  6-Mercaptopurine ribonucleoside 5'-diphosphate + ADP
      R08242 6-Mercaptopurine ribonucleoside 5'-diphosphate + ATP  6-Mercaptopurine ribonucleoside triphosphate + ADP
  2.7.6 Diphosphotransferases
    2.7.6.1
      R01049 ATP + D-Ribose 5-phosphate  AMP + 5-Phospho-alpha-D-ribose 1-diphosphate
    2.7.6.2
      R00619 ATP + Thiamine  AMP + Thiamin diphosphate
    2.7.6.3
      R03503 ATP + 6-(Hydroxymethyl)-7,8-dihydropterin  AMP + 6-Hydroxymethyl-7,8-dihydropterin diphosphate
    2.7.6.4
      R03258 ATP + Nucleoside 5'-phosphate  AMP + 5'-Phosphonucleoside 3'-diphosphate
    2.7.6.5
      R00429 ATP + GTP  AMP + Guanosine 3'-diphosphate 5'-triphosphate
  2.7.7 Nucleotidyltransferases
    2.7.7.1
      R00137 ATP + Nicotinamide D-ribonucleotide  Diphosphate + NAD+
      R03005 ATP + Nicotinate D-ribonucleotide  Diphosphate + Deamino-NAD+
    2.7.7.2
      R00161 ATP + FMN  Diphosphate + FAD
    2.7.7.3
      R03035 ATP + Pantetheine 4'-phosphate  Diphosphate + Dephospho-CoA
    2.7.7.4
      R00529 ATP + Sulfate  Diphosphate + Adenylyl sulfate
      R04929 ATP + Selenate  Diphosphate + Adenylyl selenate
    2.7.7.5
      R00530 ADP + Sulfate  Orthophosphate + Adenylyl sulfate
    2.7.7.6
      R00444 Nucleoside triphosphate + RNA  Diphosphate + RNA
      R00435 ATP + RNA  Diphosphate + RNA
      R00441 GTP + RNA  Diphosphate + RNA
      R00442 CTP + RNA  Diphosphate + RNA
      R00443 UTP + RNA  Diphosphate + RNA
      R10813 n Nucleoside triphosphate  5'-Triphospho-[mRNA](n) + (n-1) Diphosphate
    2.7.7.7
      R00379 Deoxynucleoside triphosphate + DNA(n)  Diphosphate + DNA(n+1)
      R00375 dATP + DNA  Diphosphate + DNA
      R00376 dGTP + DNA  Diphosphate + DNA
      R00377 dCTP + DNA  Diphosphate + DNA
      R00378 dTTP + DNA  Diphosphate + DNA
      R11029 2'-Deoxy-5-hydroxymethylcytidine-5'-triphosphate  5-Hydroxymethylcytosine in DNA
    2.7.7.8
      R07282 RNA + Orthophosphate  RNA + NDP
      R00437 RNA + Orthophosphate  RNA + ADP
      R00438 RNA + Orthophosphate  RNA + UDP
      R00439 RNA + Orthophosphate  RNA + GDP
      R00440 RNA + Orthophosphate  RNA + CDP
    2.7.7.9
      R00289 UTP + D-Glucose 1-phosphate  Diphosphate + UDP-glucose
    2.7.7.10
      R00502 UTP + alpha-D-Galactose 1-phosphate  Diphosphate + UDP-alpha-D-galactose
    2.7.7.11
      R01471 UTP + alpha-D-Xylose 1-phosphate  Diphosphate + UDP-D-xylose
    2.7.7.12
      R00955 UDP-glucose + alpha-D-Galactose 1-phosphate  D-Glucose 1-phosphate + UDP-alpha-D-galactose
    2.7.7.13
      R00885 GTP + D-Mannose 1-phosphate  Diphosphate + GDP-mannose
    2.7.7.14
      R02038 CTP + Ethanolamine phosphate  Diphosphate + CDP-ethanolamine
      R04247 CTP + 2-Aminoethylphosphonate  Diphosphate + CMP-2-aminoethylphosphonate
    2.7.7.15
      R01890 CTP + Choline phosphate  Diphosphate + CDP-choline
      R02590 CTP + N-Trimethyl-2-aminoethylphosphonate  Diphosphate + CMP-N-trimethyl-2-aminoethylphosphonate
    2.7.7.18
      R03005 ATP + Nicotinate D-ribonucleotide  Diphosphate + Deamino-NAD+
      R00137 ATP + Nicotinamide D-ribonucleotide  Diphosphate + NAD+
    2.7.7.19
      R00435 ATP + RNA  Diphosphate + RNA
    2.7.7.22
      R00883 GDP + D-Mannose 1-phosphate  Orthophosphate + GDP-mannose
    2.7.7.23
      R00416 UTP + N-Acetyl-alpha-D-glucosamine 1-phosphate  Diphosphate + UDP-N-acetyl-alpha-D-glucosamine
    2.7.7.24
      R02328 dTTP + D-Glucose 1-phosphate  Diphosphate + dTDP-glucose
    2.7.7.27
      R00948 ATP + D-Glucose 1-phosphate  Diphosphate + ADP-glucose
    2.7.7.28
      R03149 Nucleoside triphosphate + alpha-D-Aldose 1-phosphate  Diphosphate + NDP-hexose
      R03318 GTP + alpha-D-Hexose 1-phosphate  Diphosphate + GDPhexose
    2.7.7.30
      R01951 GTP + L-Fucose 1-phosphate  Diphosphate + GDP-L-fucose
    2.7.7.31
      R00379 Deoxynucleoside triphosphate + DNA(n)  Diphosphate + DNA(n+1)
    2.7.7.32
      R02329 dTTP + alpha-D-Galactose 1-phosphate  Diphosphate + dTDP-galactose
    2.7.7.33
      R00956 CTP + D-Glucose 1-phosphate  Diphosphate + CDP-glucose
    2.7.7.34
      R00954 GTP + D-Glucose 1-phosphate  Diphosphate + GDP-glucose
    2.7.7.35
      R01052 ADP + D-Ribose 5-phosphate  Orthophosphate + ADP-ribose
    2.7.7.36
      R03142 ADP + alpha-D-Aldose 1-phosphate  Orthophosphate + ADP-aldose
      R08515 ADP + D-Glucose 1-phosphate  Orthophosphate + ADP-glucose
    2.7.7.37
      R03143 NDP + alpha-D-Aldose 1-phosphate  Orthophosphate + NDP-aldose
    2.7.7.38
      R03351 CTP + 3-Deoxy-D-manno-octulosonate  Diphosphate + CMP-3-deoxy-D-manno-octulosonate
    2.7.7.39
      R00856 CTP + sn-Glycerol 3-phosphate  Diphosphate + CDP-glycerol
    2.7.7.40
      R02921 CTP + D-Ribitol 5-phosphate  Diphosphate + CDP-ribitol
    2.7.7.41
      R01799 CTP + Phosphatidate  Diphosphate + CDP-diacylglycerol
    2.7.7.42
      R03473 ATP + [L-Glutamate:ammonia ligase (ADP-forming)]  Diphosphate + Adenylyl-[L-glutamate:ammonia ligase (ADP-forming)]
    2.7.7.43
      R02599 CTP + N-Acylneuraminate  Diphosphate + CMP-N-acylneuraminate
      R01117 CTP + N-Acetylneuraminate  Diphosphate + CMP-N-acetylneuraminate
      R04215 CTP + N-Glycoloyl-neuraminate  Diphosphate + CMP-N-glycoloylneuraminate
    2.7.7.44
      R01381 UTP + D-Glucuronate 1-phosphate  Diphosphate + UDP-glucuronate
    2.7.7.45
      R00012 2 GTP  Diphosphate + P1,P4-Bis(5'-guanosyl) tetraphosphate
    2.7.7.46
      R02432 Nucleoside triphosphate + Gentamicin  Diphosphate + 2''-Nucleotidylgentamicin
      R09047 ATP + Gentamicin A  Diphosphate + 2''-Adenylylgentamicin A
    2.7.7.47
      R02226 ATP + Streptomycin  Diphosphate + 3''-Adenylylstreptomycin
    2.7.7.48
      R00444 Nucleoside triphosphate + RNA  Diphosphate + RNA
      R00435 ATP + RNA  Diphosphate + RNA
      R00441 GTP + RNA  Diphosphate + RNA
      R00442 CTP + RNA  Diphosphate + RNA
      R00443 UTP + RNA  Diphosphate + RNA
    2.7.7.49
      R00379 Deoxynucleoside triphosphate + DNA(n)  Diphosphate + DNA(n+1)
    2.7.7.50
      R03828 GTP + (5')ppPur-mRNA  Diphosphate + G(5')pppPur-mRNA
    2.7.7.51
      R01619 Adenylyl sulfate + Ammonia  Adenosine 5'-phosphoramidate + Sulfate
    2.7.7.52
      R00443 UTP + RNA  Diphosphate + RNA
    2.7.7.53
      R00126 ADP + ATP  Orthophosphate + P1,P4-Bis(5'-adenosyl)tetraphosphate
      R01618 Adenylyl sulfate + ATP  Sulfate + P1,P4-Bis(5'-adenosyl)tetraphosphate
    2.7.7.56
      R07285 tRNA + Orthophosphate  tRNA + NDP
    2.7.7.57
      R03375 CTP + N-Methylethanolamine phosphate  Diphosphate + CDP-N-methylethanolamine
    2.7.7.59
      R04733 UTP + [Protein-PII]  Diphosphate + Uridylyl-[protein-PII]
    2.7.7.60
      R05633 2-C-Methyl-D-erythritol 4-phosphate + CTP  4-(Cytidine 5'-diphospho)-2-C-methyl-D-erythritol + Diphosphate
    2.7.7.61
      R10706 2'-(5-Triphosphoribosyl)-3'-dephospho-CoA + Apo-[acyl-carrier protein]  Acyl-carrier protein + Diphosphate
    2.7.7.62
      R05222 Adenosyl cobinamide phosphate + GTP  Adenosine-GDP-cobinamide + Diphosphate
    2.7.7.64
      R08845 UTP + alpha-D-Aldose 1-phosphate  Diphosphate + UDP-sugar
      R00289 UTP + D-Glucose 1-phosphate  Diphosphate + UDP-glucose
      R00502 UTP + alpha-D-Galactose 1-phosphate  Diphosphate + UDP-alpha-D-galactose
      R01381 UTP + D-Glucuronate 1-phosphate  Diphosphate + UDP-glucuronate
      R01471 UTP + alpha-D-Xylose 1-phosphate  Diphosphate + UDP-D-xylose
      R03077 UTP + beta-L-Arabinose 1-phosphate  Diphosphate + UDP-L-arabinose
    2.7.7.65
      R08057 2 GTP  3',5'-Cyclic diGMP + 2 Diphosphate
    2.7.7.66
      R10706 2'-(5-Triphosphoribosyl)-3'-dephospho-CoA + Apo-[acyl-carrier protein]  Acyl-carrier protein + Diphosphate
    2.7.7.67
      R08966 CTP + 2,3-Bis-(O-geranylgeranyl)-sn-glycerol 1-phosphate  Diphosphate + CDP-2,3-bis-(O-geranylgeranyl)-sn-glycerol
    2.7.7.68
      R09397 (2S)-2-Phospholactate + GTP  (2S)-Lactyl-2-diphospho-5'-guanosine + Diphosphate
    2.7.7.69
      R07678 GDP-L-galactose + D-Mannose 1-phosphate  beta-L-Galactose 1-phosphate + GDP-mannose
      R12607 GDP-glucose + D-Mannose 1-phosphate  D-Glucose 1-phosphate + GDP-mannose
    2.7.7.70
      R05644 ATP + D-glycero-beta-D-manno-Heptose 1-phosphate  Diphosphate + ADP-D-glycero-beta-D-manno-heptose
    2.7.7.71
      R09772 D-glycero-alpha-D-manno-Heptose 1-phosphate + GTP  GDP-D-glycero-alpha-D-manno-heptose + Diphosphate
    2.7.7.72
      R09382 tRNA precursor + 2 CTP + ATP  tRNA with a 3' CCA end + 3 Diphosphate
      R09383 tRNA precursor + CTP  tRNA with a 3' cytidine + Diphosphate
      R09384 tRNA with a 3' cytidine + CTP  tRNA with a 3' CC end + Diphosphate
      R09386 tRNA with a 3' CC end + ATP  tRNA with a 3' CCA end + Diphosphate
    2.7.7.73
      R07459 Sulfur-carrier protein + ATP  Adenylyl-[sulfur-carrier protein] + Diphosphate
    2.7.7.74
      R09669 CTP + 1D-myo-Inositol 3-phosphate  Diphosphate + CDP-1L-myo-inositol
    2.7.7.75
      R09726 ATP + Molybdopterin  Diphosphate + Adenylated molybdopterin
    2.7.7.76
      R11582 Molybdoenzyme molybdenum cofactor + CTP  Cytidylyl molybdenum cofactor + Diphosphate
    2.7.7.77
      R11581 Molybdoenzyme molybdenum cofactor + GTP  Guanylyl molybdenum cofactor + Diphosphate
    2.7.7.78
      R09752 GDP-glucose + Orthophosphate  D-Glucose 1-phosphate + GDP
    2.7.7.80
      R07459 Sulfur-carrier protein + ATP  Adenylyl-[sulfur-carrier protein] + Diphosphate
    2.7.7.81
      R09843 Pseudaminic acid + CTP  CMP-pseudaminic acid + Diphosphate
    2.7.7.82
      R10182 CTP + N,N'-Diacetyllegionaminate  CMP-N,N'-diacetyllegionaminate + Diphosphate
    2.7.7.83
      R10183 UTP + N-Acetyl-alpha-D-galactosamine 1-phosphate  Diphosphate + UDP-N-acetyl-D-galactosamine
    2.7.7.84
      R10909 3 ATP  pppA2'p5'A2'p5'A + 2 Diphosphate
      R10910 n ATP  2-5A + (n-1) Diphosphate
    2.7.7.85
      R10342 2 ATP  2 Diphosphate + Cyclic di-3',5'-adenylate
    2.7.7.86
      R10462 ATP + GTP  2 Diphosphate + Cyclic GMP-AMP
    2.7.7.87
      R10463 L-Threonine + ATP + HCO3- + H+  L-Threonylcarbamoyladenylate + Diphosphate + H2O
    2.7.7.88
      R11203 5'-Triphospho-[mRNA] + GDP  Diphosphate + G(5')pppPur-mRNA
    2.7.7.89
      R03474 Adenylyl-[L-glutamate:ammonia ligase (ADP-forming)] + Orthophosphate  ADP + [L-Glutamate:ammonia ligase (ADP-forming)]
    2.7.7.90
      R11396 CTP + 8-Amino-3,8-dideoxy-D-manno-octulosonate  Diphosphate + CMP-8-amino-3,8-dideoxy-beta-D-manno-octulosonate
    2.7.7.91
      R11402 GTP + Valienol 1-phosphate  Diphosphate + GDP-valienol
      R11237 1-epi-Valienol 1-phosphate + Nucleoside triphosphate  NDP-1-epi-valienol + Diphosphate
      R11246 1,7-Diphospho-1-epi-valienol + Nucleoside triphosphate  NDP-1-epi-valienol 7-phosphate + Diphosphate
    2.7.7.92
      R11441 CTP + 3-Deoxy-D-glycero-D-galacto-non-2-ulopyranosonate  Diphosphate + CMP-3-deoxy-D-glycero-D-galacto-non-2-ulopyranosonate
    2.7.7.93
      R08867 Phosphonoformate + CTP  Phosphonoformyl-CMP + Diphosphate
    2.7.7.96
      R11553 ATP + D-Ribose 5-phosphate  Diphosphate + ADP-ribose
    2.7.7.97
      R11554 ATP + 3-Hydroxy-4-methylanthranilate  Diphosphate + (3-Hydroxy-4-methylanthranilyl)adenylate
    2.7.7.99
      R11025 N-Acetylmuramic acid alpha-1-phosphate + UTP  UDP-N-acetylmuramate + Diphosphate
    2.7.7.100
      R12099 ATP + [SAMP]-Gly-Gly  Diphosphate + [SAMP]-Gly-Gly-AMP
    2.7.7.103
      R12247 CTP + N5-Phospho-L-glutamine  Diphosphate + N5-(Cytidine 5'-diphosphoramidyl)-L-glutamine
    2.7.7.104
      R12498 2-Hydroxyethylphosphonate + CTP  Cytidine 5'-{[hydroxy(2-hydroxyethyl)phosphonoyl]phosphate} + Diphosphate
    2.7.7.105
      R12646 Phosphoenolpyruvate + GTP  Enolpyruvoyl-2-diphospho-5'-guanosine + Diphosphate
    2.7.7.106
      R12647 3-Phospho-D-glycerate + GTP  3-(D-Glyceryl)-diphospho-5'-guanosine + Diphosphate
    2.7.7.107
      R04247 CTP + 2-Aminoethylphosphonate  Diphosphate + CMP-2-aminoethylphosphonate
    2.7.7.109
      R13518 GTP + 6-Carboxymethyl-3,5-dimethyl-4-hydroxypyridin-2-ol  Guanylylpyridinol + Diphosphate
    2.7.7.110
      R13520 ATP + Guanylylpyridinol  Guanylylpyridinol adenylate + Diphosphate
    2.7.7.-
      R02634 UDP-D-galacturonate + Diphosphate  1-Phospho-alpha-D-galacturonate + UTP
      R12562 5-N-Acetyl-7-N-(D-alanyl)-legionaminic acid + CTP  CMP-5-N-acetyl-7-N-(D-alanyl)-legionaminic acid + Diphosphate
      R12568 CTP + 5,7-Diacetamido-3,5,7,9-tetradeoxy-L-glycero-D-galacto-non-2-ulosonic acid  CMP-5,7-diacetamido-3,5,7,9-tetradeoxy-L-glycero-D-galacto-non-2-ulosonic acid + Diphosphate
      R12825 GTP + alpha-D-Arabinopyranose 1-phosphate  Diphosphate + GDP-D-arabinopyranose
  2.7.8 Transferases for other substituted phosphate groups
    2.7.8.1
      R02057 CDP-ethanolamine + 1,2-Diacyl-sn-glycerol  CMP + Phosphatidylethanolamine
      R04920 CMP-2-aminoethylphosphonate + 1,2-Diacyl-sn-glycerol  CMP + Diacylglyceryl-2-aminoethylphosphonate
      R06364 CDP-ethanolamine + 1-Alkyl-2-acylglycerol  CMP + 1-Alkyl-2-acylglycerophosphoethanolamine
      R07384 O-1-Alk-1-enyl-2-acyl-sn-glycero-3-phosphoethanolamine + CMP  1-Alkenyl-2-acylglycerol + CDP-ethanolamine
    2.7.8.2
      R01321 CDP-choline + 1,2-Diacyl-sn-glycerol  CMP + Phosphatidylcholine
      R04321 CDP-choline + 1-Alkyl-2-acetyl-sn-glycerol  CMP + 2-Acetyl-1-alkyl-sn-glycero-3-phosphocholine
      R04922 CMP-N-trimethyl-2-aminoethylphosphonate + 1,2-Diacyl-sn-glycerol  CMP + Diacylglyceryl-N-trimethyl-2-aminoethylphosphonate
      R07389 1-Alkyl-2-acylglycerol + CDP-choline  1-Radyl-2-acyl-sn-glycero-3-phosphocholine + CMP
    2.7.8.3
      R01891 CDP-choline + N-Acylsphingosine  CMP + Sphingomyelin
    2.7.8.4
      R02563 CDP-ethanolamine + L-Serine  CMP + L-Serine-phosphoethanolamine
    2.7.8.5
      R01801 CDP-diacylglycerol + sn-Glycerol 3-phosphate  CMP + Phosphatidylglycerophosphate
    2.7.8.6
      R01535 UDP-alpha-D-galactose + di-trans,poly-cis-Undecaprenyl phosphate  UMP + alpha-D-Galactosyl-diphosphoundecaprenol
    2.7.8.7
      R01625 CoA + Apo-[acyl-carrier protein]  Adenosine 3',5'-bisphosphate + Acyl-carrier protein
    2.7.8.8
      R01800 CDP-diacylglycerol + L-Serine  CMP + Phosphatidylserine
    2.7.8.9
      R03924 GDP-mannose + Phosphomannan  GMP + Phosphomannan mannosephosphate
    2.7.8.10
      R01929 CDP-choline + Sphingosine  CMP + Sphingosyl-phosphocholine
    2.7.8.11
      R01802 CDP-diacylglycerol + myo-Inositol  CMP + 1-Phosphatidyl-D-myo-inositol
    2.7.8.12
      R12806 n CDP-glycerol + 4-O-[(2R)-1-Glycerophospho]-N-acetyl-beta-D-mannosaminyl-(1->4)-N-acetyl-alpha-D-glucosaminyl-diphospho-ditrans,octacis-undecaprenol  n CMP + 4-O-{Poly[(2R)-glycerophospho]-(2R)-glycerophospho}-N-acetyl-beta-D-mannosaminyl-(1->4)-N-acetyl-alpha-D-glucosaminyl-diphospho-ditrans,octacis-undecaprenol
      R12861 n CDP-glycerol + 4-O-[(2R)-1-Glycerophospho]-N-acetyl-beta-D-mannosaminyl-(1->4)-N-acetyl-alpha-D-glucosaminyl-diphospho-ditrans,octacis-undecaprenol  n CMP + PolyGroP-WTA
    2.7.8.13
      R05629 UDPMurNAc(oyl-L-Ala-D-gamma-Glu-L-Lys-D-Ala-D-Ala) + di-trans,poly-cis-Undecaprenyl phosphate  UMP + MurAc(oyl-L-Ala-D-gamma-Glu-L-Lys-D-Ala-D-Ala)-diphospho-undecaprenol
      R05630 UDP-N-acetylmuramoyl-L-alanyl-D-glutamyl-6-carboxy-L-lysyl-D-alanyl-D-alanine + di-trans,poly-cis-Undecaprenyl phosphate  UMP + Undecaprenyl-diphospho-N-acetylmuramoyl-L-alanyl-D-glutamyl-meso-2,6-diaminopimeloyl-D-alanyl-D-alanine
    2.7.8.14
      R11621 4-O-Di[(2R)-1-glycerophospho]-N-acetyl-beta-D-mannosaminyl-(1->4)-N-acetyl-alpha-D-glucosaminyl-diphospho-ditrans,octacis-undecaprenol + n CDP-ribitol  4-O-(D-Ribitylphospho)n-di[(2R)-1-glycerophospho]-N-acetyl-beta-D-mannosaminyl-(1->4)-N-acetyl-alpha-D-glucosaminyl-diphospho-ditrans,octacis-undecaprenol + n CMP
      R12869 n CDP-ribitol + G13172  n CMP + G13173
    2.7.8.15
      R01007 UDP-N-acetyl-alpha-D-glucosamine + Dolichyl phosphate  UMP + N-Acetyl-D-glucosaminyldiphosphodolichol
      R05969 UDP-N-acetyl-alpha-D-glucosamine + Dolichyl phosphate  UMP + N-Acetyl-D-glucosaminyldiphosphodolichol
    2.7.8.17
      R04291 UDP-N-acetyl-alpha-D-glucosamine + Lysosomal-enzyme D-mannose  UMP + Lysosomal-enzyme N-acetyl-D-glucosaminyl-phospho-D-mannose
    2.7.8.18
      R00504 UDP-alpha-D-galactose + UDP-N-acetyl-alpha-D-glucosamine  UMP + UDP-N-acetyl-6-(alpha-D-galactose-1-phospho)-alpha-D-glucosamine
    2.7.8.19
      R04179 UDP-glucose + D-Mannosylglycoprotein  UMP + 6-(D-Glucose-1-phospho)-D-mannosylglycoprotein
    2.7.8.20
      R04511 Phosphatidylglycerol + Membrane-derived-oligosaccharide D-glucose  1,2-Diacyl-sn-glycerol + Membrane-derived-oligosaccharide 6-(glycerophospho)-D-glucose
      R05081 Phosphatidylglycerol + Diglucosyldiacylglycerol  1,2-Diacyl-sn-glycerol + Glycerophosphoglycoglycerolipid
      R10849 Phosphatidylglycerol + alpha-Kojibiosyldiacylglycerol  1,2-Diacyl-sn-glycerol + Glycerophosphoglycoglycerolipid
      R12900 Phosphatidylglycerol + Glc2-DAG  1,2-Diacyl-sn-glycerol + GroP-Glc2DAG
    2.7.8.22
      R03110 CDP-choline + 1-Alkenyl-2-acylglycerol  CMP + Plasmenylcholine
    2.7.8.23
      R05165 1-Carboxyvinyl carboxyphosphonate  3-(Hydrohydroxyphosphoryl)pyruvate + CO2
      R08868 1-Carboxyvinyl carboxyphosphonate  Carboxyphosphonopyruvate
      R08869 Carboxyphosphonopyruvate  3-(Hydrohydroxyphosphoryl)pyruvate + CO2
    2.7.8.24
      R05794 CDP-diacylglycerol + Choline  CMP + Phosphatidylcholine
    2.7.8.26
      R05223 Cobamide coenzyme + GMP  Adenosine-GDP-cobinamide + alpha-Ribazole
      R11174 Adenosine-GDP-cobinamide + N1-(5-Phospho-alpha-D-ribosyl)-5,6-dimethylbenzimidazole  GMP + Adenosylcobalamin 5'-phosphate
    2.7.8.27
      R08969 N-Acylsphingosine + Phosphatidylcholine  Sphingomyelin + 1,2-Diacyl-sn-glycerol
    2.7.8.28
      R09398 7,8-Didemethyl-8-hydroxy-5-deazariboflavin + (2S)-Lactyl-2-diphospho-5'-guanosine  Coenzyme F420-0 + GMP
      R12648 Enolpyruvoyl-2-diphospho-5'-guanosine + 7,8-Didemethyl-8-hydroxy-5-deazariboflavin  GMP + Dehydro coenzyme F420-0
      R12649 3-(D-Glyceryl)-diphospho-5'-guanosine + 7,8-Didemethyl-8-hydroxy-5-deazariboflavin  GMP + 3PG-factor 420-0
    2.7.8.29
      R07376 Phosphatidylethanolamine + L-Serine  Phosphatidylserine + Ethanolamine
    2.7.8.31
      R09641 UDP-glucose + di-trans,poly-cis-Undecaprenyl phosphate  UMP + alpha-D-Glucopyranosyl-diphospho-ditrans,octacis-undecaprenol
    2.7.8.32
      R09642 UDP-D-xylose + 3-O-alpha-D-Mannopyranosyl-alpha-D-mannopyranose  UMP + 3-O-(6-O-alpha-D-Xylosylphospho-alpha-D-mannopyranosyl)-alpha-D-mannopyranose
    2.7.8.33
      R08856 UDP-N-acetyl-alpha-D-glucosamine + di-trans,poly-cis-Undecaprenyl phosphate  N-Acetyl-D-glucosaminyldiphosphoundecaprenol + UMP
      R12859 UDP-N-acetyl-D-glucosamine + di-trans,poly-cis-Undecaprenyl phosphate  N-Acetyl-alpha-D-glucosaminyl-diphospho-ditrans,octacis-undecaprenol + UMP
    2.7.8.34
      R09670 CDP-1L-myo-inositol + 1D-myo-Inositol 3-phosphate  CMP + Bis(1L-myo-inositol)-3,1'-phosphate 1-phosphate
    2.7.8.35
      R10137 UDP-N-acetyl-alpha-D-glucosamine + Decaprenol phosphate  UMP + N-Acetyl-alpha-D-glucosaminyl-diphospho-trans,octacis-decaprenol
      R12075 UDP-N-acetyl-D-glucosamine + Decaprenol phosphate  UMP + GlcNAc-pyrophosphoryldecaprenol
    2.7.8.36
      R10184 UDP-N,N'-diacetylbacillosamine + tritrans,heptacis-Undecaprenyl phosphate  UMP + N,N'-Diacetyl-alpha-D-bacillosaminyldiphospho-tritrans,heptacis-undecaprenol
    2.7.8.37
      R10185 ATP + Methylphosphonate  alpha-D-Ribose 1-methylphosphonate 5-triphosphate + Adenine
    2.7.8.38
      R10255 CDP-2,3-bis-(O-geranylgeranyl)-sn-glycerol + L-Serine  CMP + 2,3-Bis-(O-geranylgeranyl)-sn-glycero-1-phospho-L-serine
      R10441 CDP-2,3-bis-(O-phytanyl)-sn-glycerol + L-Serine  CMP + 2,3-Bis-(O-phytanyl)-sn-glycero-1-phospho-L-serine
    2.7.8.39
      R10464 CDP-2,3-bis-(O-phytanyl)-sn-glycerol + 1D-myo-Inositol 3-phosphate  CMP + 1-Archaetidyl-1D-myo-inositol 3-phosphate
    2.7.8.40
      R10465 UDP-N-acetyl-D-galactosamine + di-trans,poly-cis-Undecaprenyl phosphate  UMP + N-Acetyl-alpha-D-galactosaminyl-diphospho-ditrans,octacis-undecaprenol
    2.7.8.41
      R02030 Phosphatidylglycerol + CDP-diacylglycerol  Cardiolipin + CMP
    2.7.8.42
      R11204 Phosphatidylethanolamine + KDO2-lipid A  1,2-Diacyl-sn-glycerol + PEtN-KDO2-lipid A
      R11205 Phosphatidylethanolamine + KDO2-lipid IVA  1,2-Diacyl-sn-glycerol + PEtN-KDO2-lipid IV(A)
    2.7.8.43
      R11555 Phosphatidylethanolamine + KDO2-lipid A  Diacylglycerol + KDO2-lipid A 1-(2-aminoethyl diphosphate)
      R11556 Phosphatidylethanolamine + KDO2-lipid A  Diacylglycerol + KDO2-lipid A 4'-(2-aminoethyl diphosphate)
      R11557 Phosphatidylethanolamine + KDO2-lipid A 1-(2-aminoethyl diphosphate)  Diacylglycerol + KDO2-lipid A 1,4'-bis(2-aminoethyl diphosphate)
      R12202 Phosphatidylethanolamine + 1-Dephospho-KDO2-lipid A  Diacylglycerol + 1-PEtN-KDO2-lipid A
    2.7.8.44
      R11558 CDP-glycerol + N-Acetyl-beta-D-mannosaminyl-1,4-N-acetyl-D-glucosaminyldiphosphoundecaprenol  CMP + 4-O-[(2R)-1-Glycerophospho]-N-acetyl-beta-D-mannosaminyl-(1->4)-N-acetyl-alpha-D-glucosaminyl-diphospho-ditrans,octacis-undecaprenol
      R12860 CDP-glycerol + N-Acetyl-beta-D-mannosaminyl-(1->4)-N-acetyl-alpha-D-glucosaminyl-diphospho-ditrans,octacis-undecaprenol  CMP + 4-O-[(2R)-1-Glycerophospho]-N-acetyl-beta-D-mannosaminyl-(1->4)-N-acetyl-alpha-D-glucosaminyl-diphospho-ditrans,octacis-undecaprenol
    2.7.8.45

The hierarchy described above: Enzymatic Reactions
KEGG BRITE hierarchy br08201
